RI
KEGG compound C01321

## Properties
  Formula: IR

## Cross-references
  PubChem: 4534
  ChEBI: 8753
